UDP-N-acetyl-alpha-D-glucosamine biosynthesis in Shewanella sp. (strain W3-18-1)

Class: Nucleotide-sugar biosynthesis

Sub-pathway: N-acetyl-alpha-D-glucosamine 1-phosphate from alpha-D-glucosamine 6-phosphate (route II)
Step 2 of 2: Bifunctional protein GlmU, gene glmU (Sputw3181_4051), UniProt A1RQA8, EC 2.7.7.23, 2.3.1.157
  alpha-D-glucosamine 1-phosphate + acetyl-CoA = N-acetyl-alpha-D-glucosamine 1-phosphate + CoA + H(+) [RHEA:13725]
  N-acetyl-alpha-D-glucosamine 1-phosphate + UTP + H(+) = UDP-N-acetyl-alpha-D-glucosamine + diphosphate [RHEA:13509]
  Cofactors: Mg(2+)
  Location: Cytoplasm
  Function: Catalyzes the last two sequential reactions in the de novo biosynthetic pathway for UDP-N-acetylglucosamine (UDP-GlcNAc). The C-terminal domain catalyzes the transfer of acetyl group from acetyl coenzyme A to glucosamine-1-phosphate (GlcN-1-P) to produce N-acetylglucosamine-1-phosphate (GlcNAc-1-P), which is converted into UDP-GlcNAc by the transfer of uridine 5-monophosphate (from uridine 5-triphosphate), a reaction catalyzed by the N-terminal domain.
  Evidence for the pathway: by sequence model

Sub-pathway: UDP-N-acetyl-alpha-D-glucosamine from N-acetyl-alpha-D-glucosamine 1-phosphate
Step 1 of 1: Bifunctional protein GlmU, gene glmU (Sputw3181_4051), UniProt A1RQA8, EC 2.7.7.23, 2.3.1.157
  alpha-D-glucosamine 1-phosphate + acetyl-CoA = N-acetyl-alpha-D-glucosamine 1-phosphate + CoA + H(+) [RHEA:13725]
  N-acetyl-alpha-D-glucosamine 1-phosphate + UTP + H(+) = UDP-N-acetyl-alpha-D-glucosamine + diphosphate [RHEA:13509]
  Cofactors: Mg(2+)
  Location: Cytoplasm
  Function: Catalyzes the last two sequential reactions in the de novo biosynthetic pathway for UDP-N-acetylglucosamine (UDP-GlcNAc). The C-terminal domain catalyzes the transfer of acetyl group from acetyl coenzyme A to glucosamine-1-phosphate (GlcN-1-P) to produce N-acetylglucosamine-1-phosphate (GlcNAc-1-P), which is converted into UDP-GlcNAc by the transfer of uridine 5-monophosphate (from uridine 5-triphosphate), a reaction catalyzed by the N-terminal domain.
  Evidence for the pathway: by sequence model
